Reaction: CO2 + 2-hydroxypenta-2,4-dienoic acid = 4-oxalocrotonate
Not balanced or not checked.
Compounds:
- CO2 (MNXM13; chebi:16526), CO2, charge 0, SMILES O=C=O
- 2-hydroxypenta-2,4-dienoic acid (MNXM733877; chebi:18355), C5H6O3, charge 0, SMILES C=CC=C(O)C(=O)O
- 4-oxalocrotonate (MNXM738770; biggM:oxalc)

The same reaction in each source database:
- BiGG: CO2 CO2 + 2-Oxopent-4-enoate = H+ + 4-oxalocrotonate

Names: 4 oxalocrotonate decarboxylase

Source identifiers: BiGG 4OD
MetaNetX MNXR126192
